FHL2 (four and a half LIM domains 2)
Homo sapiens, PhosphoSitePlus regulatory sites

Protein type: Motility/polarity/chemotaxis; Nuclear receptor co-regulator; Transcription, coactivator/corepressor
UniProt: Q14192

Modified sites with a known effect (4):
- Y97 phosphorylation: TDCYSNEySSKCQEC | domain LIM | process: cell cycle regulation; cell growth, inhibited | PMID 33932144
- Y176 phosphorylation: ITTGGVTyREQPWHK | domain LIM | process: cell cycle regulation; cell growth, inhibited | PMID 33932144
- Y217 phosphorylation: LNCFCDLyAKKCAGC | domain LIM | process: cell cycle regulation; cell growth, inhibited | PMID 33932144
- Y236 phosphorylation: SGLGGTKyISFEERQ | domain LIM | process: cell cycle regulation; cell growth, inhibited | PMID 33932144
